tcf7l2 (ZFIN:ZDB-GENE-991110-8)
GO-CAM causal activity model. Organism: Danio rerio.

Annotated activities:
- tcf7l2 acts causally upstream of or within habenula development [mutant phenotype: PMID 25201686]
- tcf7l2 acts causally upstream of or within exocrine pancreas development [mutant phenotype: PMID 28851992]
- tcf7l2 acts causally upstream of or within canonical Wnt signaling pathway [mutant phenotype: PMID 21103407]
- tcf7l2 acts causally upstream of or within response to lithium ion [mutant phenotype: PMID 27793772]
- tcf7l2 acts causally upstream of or within intestinal epithelial structure maintenance [mutant phenotype: PMID 21103407]
- tcf7l2 acts causally upstream of or within determination of left/right asymmetry in diencephalon [mutant phenotype: PMID 25201686]
Other statements:
- tcf7l2 (located in nucleus) [direct assay: PMID 27793772]